MNXR182258: indole-2-monooxygenase

Reaction: indolin-2-one (MNXM1049) + NAD(+) (MNXM8) + H2O (WATER) = NADH (MNXM10) + H(+) (MNXM1) + indole (MNXM735090) + O2 (MNXM735438)
Mass and charge balanced.
Compounds:
- indolin-2-one (MNXM1049; chebi:31697), C8H7NO, charge 0, SMILES O=C1CC2=C(C=CC=C2)N1
- NAD(+) (MNXM8; chebi:57540), C21H26N7O14P2, charge -1, SMILES NC(=O)C1=CC=C[N+]([C@@H]2O[C@H](COP(=O)([O-])OP(=O)([O-])OC[C@H]3O[C@@H](N4C=NC5=C4N=CN=C5N)[C@H](O)[C@@H]3O)[C@@H](O)[C@H]2O)=C1
- H2O (WATER; mnx:WATER), H2O, charge 0, SMILES [H]O[H]
- NADH (MNXM10; chebi:57945), C21H27N7O14P2, charge -2, SMILES NC(=O)C1=CN([C@@H]2O[C@H](COP(=O)([O-])OP(=O)([O-])OC[C@H]3O[C@@H](N4C=NC5=C4N=CN=C5N)[C@H](O)[C@@H]3O)[C@@H](O)[C@H]2O)C=CC1
- H(+) (MNXM1; mnx:PROTON), H, charge 1, SMILES [H+]
- indole (MNXM735090; chebi:16881), C8H7N, charge 0, SMILES C1=CC2=C(C=C1)NC=C2
- O2 (MNXM735438; chebi:15379), O2, charge 0, SMILES O=O
EC numbers: 1.14.13.137 (Transferred entry: 1.14.14.153)

The same reaction in each source database:
- ModelSEED rxn37271 (indole-2-monooxygenase; RXN-6681.c.metaexp.NAD_NADH): NADH + O2 + H+ + indol = H2O + NAD + Indolin-2-one
- ModelSEED rxn39039 (RXN-6681.r.cornexp.NAD_NADH; indole-2-monooxygenase): NADH + O2 + H+ + indol = H2O + NAD + Indolin-2-one
